7-cyano-7-deazaguanine biosynthesis in Methanosarcina mazei (strain ATCC BAA-159 / DSM 3647 / Goe1 / Go1 / JCM 11833 / OCM 88) (Methanosarcina frisia)

Class: Purine metabolism

Member: 7-cyano-7-deazaguanine synthase, gene queC (MM_0753), UniProt Q8PYU8, EC 6.3.4.20
  7-carboxy-7-carbaguanine + NH4(+) + 2 ATP => 7-cyano-7-carbaguanine + 2 AMP + 2 diphosphate + 2 H(+) [RHEA:27982]
  7-carboxy-7-carbaguanine + ATP + H(+) => 7-carboxyadenylyl-7-carbaguanine + diphosphate [RHEA:85175]
  7-carboxyadenylyl-7-carbaguanine + NH4(+) => 7-amido-7-carbaguanine + AMP + 2 H(+) [RHEA:85179]
  7-amido-7-carbaguanine + ATP => 7-iminomethyladenylyl-7-carbaguanine + diphosphate [RHEA:85183]
  7-iminomethyladenylyl-7-carbaguanine => 7-cyano-7-carbaguanine + AMP + H(+) [RHEA:85187]
  Cofactors: Zn(2+)
  Evidence for the pathway: by sequence model
